Organism: Mus musculus
Source: miRTarBase
Content: experimentally tested microRNA to target interactions; genes are those of the organism named

Weak evidence from HITS-CLIP聽, PMID 24038734 (2):
Tnfrsf10b Vma22

microRNA: hsa-miR-7851-3p
